Possible Homo sapiens genes, matched automatically to the figure's text: ACE, B4GALT3, APOC1, APOC2, APOC4, APOO, ZNF668, CLU, CD38, SCIMP, NECTIN2, CD2AP, PVRIG

Caption: The top networks identified by Ingenuity Pathway Analysis (IPA). Function of the top network involved in metabolic disease, neurological disease, organismal injury and abnormalities. Circle indicates gene from the Knowledge Base—not part of our TWAS identified genes for AD risk. Shaded circle indicates our TWAS identified genes for AD risk. Straight line indicates direct interaction. Dashed line indicates indirect interaction. More information of IPA legend can be found in http://qiagen.force.com/KnowledgeBase/KnowledgeIPAPage?id=kA41i000000L5rTCAS
Paper: A transcriptome-wide association study of Alzheimer’s disease using prediction models of relevant tissues identifies novel candidate susceptibility genes. Yanfa Sun, et al. Genome Med. 2021;13:141. PMC8408990, F2
Pathway figure: Transcriptome-wide association study of Alzheimer’s disease using prediction models of relevant tissues identifies novel candidate susceptibility genes
